[125I]S70254
Type: synthetic organic

Targets:
- MT2 receptor [MTNR1B] (agonist, partial agonist, selective; pKd 11.0; human; PMID 23698757, 26759496)
- MT2 receptor [MTNR1B] (agonist, partial agonist; pKd 9.6; human; PMID 23698757)